ANXA2-S100A10-regulated actin cytoskeleton
KEGG network element N01304, Homo sapiens
Type: Reference

[Definition]
(ANXA2+S100A10) == AHNAK == (ACTB,ACTG1)

[Steps]
Step 1: (ANXA2+S100A10) forms a complex with AHNAK.
Step 2: AHNAK forms a complex with (ACTB,ACTG1).

[Genes]
* ANXA2; annexin A2 (GeneID 302)
* S100A10; S100 calcium binding protein A10 (GeneID 6281)
* AHNAK; AHNAK nucleoprotein (GeneID 79026)
* ACTB; actin beta (GeneID 60)
* ACTG1; actin gamma 1 (GeneID 71)

[Network maps]
* Salmonella (nt06181)

[References]
* Benaud C et al. AHNAK interaction with the annexin 2/S100A10 complex regulates cell membrane cytoarchitecture. J Cell Biol 164:133-44 (2004) doi:10.1083/jcb.200307098
* Hohaus A et al. The carboxyl-terminal region of ahnak provides a link between cardiac L-type Ca2+ channels and the actin-based cytoskeleton. FASEB J 16:1205-16 (2002) doi:10.1096/fj.01-0855com
* Ozorowski G et al. Structure of a C-terminal AHNAK peptide in a 1:2:2 complex with S100A10 and an acetylated N-terminal peptide of annexin A2. Acta Crystallogr D Biol Crystallogr 69:92-104 (2013) doi:10.1107/S0907444912043429
